Glycine biosynthesis in Latilactobacillus sakei subsp. sakei (strain 23K) (Lactobacillus sakei subsp. sakei)

Class: Amino-acid biosynthesis

Sub-pathway: glycine from L-serine
Step 1 of 1: Serine hydroxymethyltransferase, gene glyA (LCA_1134), UniProt Q38WJ7, EC 2.1.2.1
  (6R)-5,10-methylene-5,6,7,8-tetrahydrofolate + glycine + H2O = (6S)-5,6,7,8-tetrahydrofolate + L-serine [RHEA:15481]
  Cofactors: pyridoxal 5'-phosphate
  Location: Cytoplasm
  Evidence for the pathway: by sequence model
